# YjiR regulon

Organism: Pseudomonas syringae pv. tomato str. DC3000
Source: RegPrecise 3
Regulator type: Transcription factor
Size: 1 genes in 1 operons
Method: comparative genomics reconstruction; positions are relative to the first gene's start codon

Regulated operons:
- yjiS. Site: TACAGAT-(17)-TTCAGCA-(13)-TTCTGTA-(23)-ATCTGTA at -86 (score 16.2). Genes: yjiS (PSPTO0097): putative cytoplasmic protein of unknown function DUF1127.

Regulator family: GntR/MocR
Regulator locus tag: PSPTO0096
Regulog: YjiR - Pseudomonadaceae
